hsa-miR-3617-5p
Homo sapiens, DIANA-TarBase

Experimentally supported targets (56):
- ISG20L2 (interferon stimulated exonuclease gene 20 like 2)
- TGIF1 (TGFB induced factor homeobox 1)
- MAT2A (methionine adenosyltransferase 2A)
- SOX6 (SRY-box transcription factor 6)
- MAP1A (microtubule associated protein 1A)
- MRPS15 (mitochondrial ribosomal protein S15)
- YBX2 (Y-box binding protein 2)
- NDFIP2 (Nedd4 family interacting protein 2)
- ERO1A (endoplasmic reticulum oxidoreductase 1 alpha)
- TRMO (tRNA methyltransferase O)
- TMED5 (transmembrane p24 trafficking protein 5)
- ABI1 (abl interactor 1)
- NIPSNAP3A (nipsnap homolog 3A)
- ATXN7L3B (ataxin 7 like 3B)
- BACE1 (beta-secretase 1)
- ZDHHC15 (zDHHC palmitoyltransferase 15)
- TBC1D15 (TBC1 domain family member 15)
- DYNLL2 (dynein light chain LC8-type 2)
- CA12 (carbonic anhydrase 12)
- ZSCAN29 (zinc finger and SCAN domain containing 29)
- GNG12 (G protein subunit gamma 12)
- PDS5A (PDS5 cohesin associated factor A)
- AZIN1 (antizyme inhibitor 1)
- HYOU1 (hypoxia up-regulated 1)
- PRMT2IP (PRMT2 interacting protein)
- TM4SF1 (transmembrane 4 L six family member 1)
- DENND5B (DENN domain containing 5B)
- ETF1 (eukaryotic translation termination factor 1)
- ZNF22 (zinc finger protein 22)
- IRAK4 (interleukin 1 receptor associated kinase 4)
- RBM28 (RNA binding motif protein 28)
- NTAQ1 (N-terminal glutamine amidase 1)
- PNMA1 (PNMA family member 1)
- NRDC (nardilysin convertase)
- LIMD1 (LIM domain containing 1)
- NPAS3 (neuronal PAS domain protein 3)
- ATP2A2 (ATPase sarcoplasmic/endoplasmic reticulum Ca2+ transporting 2)
- MXI1 (MAX interactor 1, dimerization protein)
- MON2 (MON2 regulator of endosome-to-Golgi trafficking)
- ATL2 (atlastin GTPase 2)
- DTX3L (deltex E3 ubiquitin ligase 3L)
- ELL2 (elongation factor for RNA polymerase II 2)
- SLC4A4 (solute carrier family 4 member 4)
- CDH1 (cadherin 1)
- HELB (DNA helicase B)
- YWHAB (tyrosine 3-monooxygenase/tryptophan 5-monooxygenase activation protein beta)
- ARHGAP11A (Rho GTPase activating protein 11A)
- ICAM1 (intercellular adhesion molecule 1)
- ZNHIT6 (zinc finger HIT-type containing 6)
- HIPK3 (homeodomain interacting protein kinase 3)
- HSPA2 (heat shock protein family A (Hsp70) member 2)
- PDS5B (PDS5 cohesin associated factor B)
- CWC25 (CWC25 spliceosome associated protein)
- WDR82 (WD repeat domain 82)
- ZNF585A (zinc finger protein 585A)
- TASOR (transcription activation suppressor)
